Causal activity model. Organism: Mus musculus.

1. tetrahydrofolylpolyglutamate synthase activity, enabled by Fpgs [PMID 11772020]
   L-glutamate(1-) + ATP(4-) + (6S)-5,6,7,8-tetrahydrofolate(2-) => tetrahydrofolyl-poly(glutamate) macromolecule + hydrogenphosphate + ADP(3-)
   occurs in: cytosol [PMID 7592937]
   part of: tetrahydrofolate interconversion; tetrahydrofolylpolyglutamate biosynthetic process [PMID 24532667]
2. formate-tetrahydrofolate ligase activity, enabled by Mthfd1 [PMID 15611115]
   formate + tetrahydrofolyl-poly(glutamate) macromolecule + ATP(4-) => 10-formyltetrahydrofolyl polyglutamate macromolecule + hydrogenphosphate + ADP(3-)
   occurs in: cytosol [PMID 15611115]
   part of: tetrahydrofolate interconversion [PMID 15611115]
3. aldehyde dehydrogenase (NAD+) activity, enabled by Aldh1l1 [PMID 7972060]
   water + 10-formyltetrahydrofolyl polyglutamate macromolecule + NADP(3-) => hydron + carbon dioxide + NADPH(4-) + tetrahydrofolyl-poly(glutamate) macromolecule
   occurs in: cytosol
   part of: tetrahydrofolate interconversion [PMID 7972060]
4. methenyltetrahydrofolate cyclohydrolase activity, enabled by Mthfd1 [PMID 16150419]
   10-formyltetrahydrofolyl polyglutamate macromolecule => water + 5,10-methylenetetrahydrofolate polyglutamate macromolecule
   occurs in: cytosol [PMID 16150419]
   part of: tetrahydrofolate interconversion [PMID 16150419]
5. methylenetetrahydrofolate dehydrogenase (NADP+) activity, enabled by Mthfd1 [PMID 15611115]
   hydron + NADPH(4-) + 5,10-methylenetetrahydrofolate polyglutamate macromolecule => NADP(3-) + 5,10-methylenetetrahydrofolate polyglutamate macromolecule
   occurs in: cytosol [PMID 15611115]
   part of: tetrahydrofolate interconversion [PMID 15611115]
6. methylenetetrahydrofolate reductase (NADPH) activity, enabled by Mthfr [PMID 11181567]
   hydron + NADPH(4-) + 5,10-methylenetetrahydrofolate polyglutamate macromolecule => NADP(3-) + 5-methyltetrahydrofolyl polyglutamate macromolecule
   occurs in: cytosol [PMID 11181567]
   part of: tetrahydrofolate interconversion [PMID 11181567]

Gene products: Aldh1l1, Fpgs, Mthfd1, Mthfr

Model: Tetrahydrofolate Interconversion 2 (Mouse)